Pathway figure: Toxic mechanisms of AFs-induced hepatotoxicity
Paper: Contamination of Aflatoxins Induces Severe Hepatotoxicity Through Multiple Mechanisms. Zhenglai Hua, et al. Front Pharmacol. 2020;11:605823. PMC7830880, F3

Caption: The toxic mechanisms of AFs-induced hepatotoxicity. AFs damage mitochondrial respiratory function through modifying mtDNA and mitochondrial respiratory complexes I-IV, which generates ROS and extensive oxidative stress. Comparatively speaking, AFs destroy Keap1/Nrf2/ARE antioxidant pathway to amplify oxidative stress of hepatocytes further. On the other hand, AFs damage the structure of mitochondria through regulating Bax and opening mPTP. AFs induce the translocation of Bax to mitochondria through regulating Bcl-2 family proteins and p53 to generate lipid pores within OMM thereby damaging the structure of mitochondria. And damaged mitochondria initiate mitophagy by COX-2. The AFs-induced opening of mPTP together with the translocation of Bax make mitochondria release contents such as cyt c. The activation of death receptor (extrinsic pathway) and released cyt c from damaged mitochondria (intrinsic pathway) induce apoptosis through activating caspase cascade reaction. Meanwhile, AFs alter ER localization of COX-2 by phosphatase PP2A-B55δ to promote NLRP3 inflammasome activation, furthermore, NLRP3 inflammasome activates caspase-1 (induce pyroptosis of hepatocytes) and converts pro-IL-1β into mature form. AFs also activate NF-κB signaling pathway to secrete cytokines such as TNF and IL via TLR. Released DAMPs and cytokines from hepatocytes interact with KCs (liver innate immunocytes) that also have toxic effects for hepatocytes. The interaction between hepatocytes and KCs forms a vice feedback loop to exasperate local hepatic inflammatory microenvironment.
